Pathway figure: Regulation of mTOR on Treg cell differentiation
Paper: The Regulatory Effects of mTOR Complexes in the Differentiation and Function of CD4+ T Cell Subsets. Peng Wang, et al. J Immunol Res. 2020;2020:3406032. PMC7195637, F6
Candidate Homo sapiens genes, from OCR of the figure and alias matching: DEPTOR, SMAD3, FOXP3, FOXO1

Caption: The regulation of mTOR on Treg cell differentiation. Treg cell differentiation is negatively regulated by mTORC1 and mTORC2. mTORC1 and mTORC2 inhibit Treg cell differentiation through inhibiting phosphorylation of smad3 or inhibiting H3K4 methylation near the Foxp3 TSS. Meanwhile, mTORC1 inhibits Treg cell differentiation by increasing glycolytic activity, but mTORC2 inhibits Treg cell differentiation through the ATK-FoxO1/3a pathway.
